Reaction: Festuclavine <=> Fumigaclavine B
KEGG reaction R12093

Equation:
Festuclavine <=> Fumigaclavine B

Compounds:
Festuclavine (C20408, C16H20N2)
Fumigaclavine B (C20437, C16H20N2O)

Pathways:
Indole alkaloid biosynthesis (map00901)
Metabolic pathways (map01100)
Biosynthesis of secondary metabolites (map01110)

Modules:
Fumigaclavine biosynthesis, chanoclavine-I aldehyde => fumigaclavine C (M00964)

Comment:
enzyme not yet characterized

References:
Wallwey C et al. Ergot alkaloid biosynthesis in Aspergillus fumigatus: Conversion of chanoclavine-I aldehyde to festuclavine by the festuclavine synthase FgaFS in the presence of the old yellow enzyme FgaOx3. Org Biomol Chem 8:3500-8 (2010) PMID:20526482
